CD247: innate immunity interactions
Curated in InnateDB. Organism: Homo sapiens.

CD247 physically associates with SH2D1A (physical association). anti bait coimmunoprecipitation, T cell, T-lymphocyte cell line, PMID 22912825
NCR1 physically associates with CD247 (physical association). anti bait coimmunoprecipitation, natural killer cell, PMID 15778339